Reaction: ATP + L-Sorbose 6-phosphate <-> ADP + L-Sorbose 2,6-bisphosphate (SABIO-RK)

Rattus norvegicus: 6-phosphofructo-2-kinase (EC 2.7.1.105), Pfkfb1 (P07953). Source: The sugar phosphate specificity of rat hepatic 6-phosphofructo-2-kinase/fructose-2,6-bisphosphatase (PMID 2987258).
  - ATP + L-Sorbose 6-phosphate => L-Sorbose 2,6-bisphosphate + ADP; tissue liver; pH 7.5; Vmax 1.1e-06 mol s^-1 g^-1, concentration(ATP) 0.0005 M, kcat/Km(L-Sorbose 6-phosphate) 0.6333 M^-1 s^-1, concentration(unknown compound) 0.06 mg/ml, Km(L-Sorbose 6-phosphate) 0.000175 M